Curated chemical-gene interactions, Comparative Toxicogenomics Database
Organism: Homo sapiens

The compound results in decreased activity of protein:
- SLC22A11, SLC22A6, SLC22A7, SLC22A9 (PMID 12388633)
- PEPD (PMID 16991207)
- PTGS1 (PMID 16141368)

The compound results in increased activity of protein:
- CYP1A2 (PMID 15802386)

The compound analog results in decreased activity of protein:
- PTGS1 (PMID 16141368)

Interactions in context:
- AADAC protein results in increased hydrolysis of the compound (PMID 22207054)
- CYP1A1 protein results in increased metabolism of the compound (PMID 32198085)
- [CYP1A1 protein results in increased metabolism of the compound] which results in increased chemical synthesis of Acetaminophen (PMID 32198085)
- 2-amino-1-methyl-6-phenylimidazo(4,5-b)pyridine inhibits the reaction [CYP1A2 protein results in decreased ethylation of the compound] (PMID 8020169)
- 2-aminofluorene inhibits the reaction [CYP1A2 protein results in increased metabolism of the compound] (PMID 28119166)
- 4-amino-2-phenoxymethanesulfonanilide promotes the reaction [CYP1A2 protein results in increased oxidation of the compound] (PMID 19053182)
- [5-bromotryptamine analog results in decreased activity of CYP1A2 protein] which results in decreased metabolism of the compound (PMID 26599973)
- [5-chlorotryptamine analog results in decreased activity of CYP1A2 protein] which results in decreased metabolism of the compound (PMID 26599973)
- [5-fluoro-alpha-methyltryptamine analog results in decreased activity of CYP1A2 protein] which results in decreased metabolism of the compound (PMID 26599973)
- [5-fluoro-alpha-methyltryptamine results in decreased activity of CYP1A2 protein] which results in decreased metabolism of the compound (PMID 26599973)
- [5-fluorotryptamine analog results in decreased activity of CYP1A2 protein] which results in decreased metabolism of the compound (PMID 26599973)
- [5-methyltryptamine analog results in decreased activity of CYP1A2 protein] which results in decreased metabolism of the compound (PMID 26599973)
- [7-methyltryptamine analog results in decreased activity of CYP1A2 protein] which results in decreased metabolism of the compound (PMID 26599973)
- 8-phenyltheophylline inhibits the reaction [CYP1A2 protein results in decreased ethylation of the compound] (PMID 11465391)
- [alpha-naphthoflavone results in decreased activity of CYP1A2 protein] which results in decreased metabolism of the compound (PMID 26599973)
- [Amiodarone results in decreased activity of CYP1A2 protein] which results in decreased metabolism of the compound (PMID 26599973)
- CYP1A2 protein affects the metabolism of the compound (PMID 11751525, 15801540, 3577206)
- CYP1A2 protein results in decreased ethylation of the compound (PMID 11303964, 12433797, 14563787)
- CYP1A2 protein results in increased metabolism of the compound (PMID 12401345, 12467917, 15043991)
- [CYP1A2 protein results in increased metabolism of the compound] which results in increased chemical synthesis of Acetaminophen (PMID 19135037, 31706005, 35366062)
- CYP1A2 protein results in increased oxidation of and results in decreased ethylation of the compound (PMID 29445054)
- CYP1A2 protein results in increased oxidation of the compound (PMID 10985777, 11284709, 18032064)
- CYP1A2 protein results in increased oxidation of the compound analog (PMID 11284709)
- Fluvoxamine inhibits the reaction [CYP1A2 protein results in increased metabolism of the compound] (PMID 21915887)
- [Fluvoxamine results in decreased activity of CYP1A2 protein] which results in decreased metabolism of the compound (PMID 26599973)
- furafylline inhibits the reaction [CYP1A2 protein results in increased metabolism of the compound] (PMID 16049126, 21915887, 23850985)
- [indopan analog results in decreased activity of CYP1A2 protein] which results in decreased metabolism of the compound (PMID 26599973)
- [indopan results in decreased activity of CYP1A2 protein] which results in decreased metabolism of the compound (PMID 26599973)
- [Methoxydimethyltryptamines analog results in decreased activity of CYP1A2 protein] which results in decreased metabolism of the compound (PMID 26599973)
- [N,N-diallyl-5-methoxytryptamine results in decreased activity of CYP1A2 protein] which results in decreased metabolism of the compound (PMID 26599973)
- [N,N-diisopropyltryptamine analog results in decreased activity of CYP1A2 protein] which results in decreased metabolism of the compound (PMID 26599973)
- O(6)-benzylguanine inhibits the reaction [CYP1A2 protein affects the metabolism of the compound] (PMID 11751525)
- obeticholic acid inhibits the reaction [CYP1A2 protein results in increased metabolism of the compound] (PMID 27939613)
- Oleanolic Acid inhibits the reaction [CYP1A2 protein results in increased metabolism of the compound] (PMID 15043991)
- [Omeprazole results in increased expression of CYP1A2 protein] which results in decreased alkylation of the compound (PMID 22524704)
- [Tryptamines analog results in decreased activity of CYP1A2 protein] which results in decreased metabolism of the compound (PMID 26599973)
- zileuton inhibits the reaction [CYP1A2 protein results in increased metabolism of the compound] (PMID 14570767)
- CYP46A1 protein results in decreased ethylation of the compound (PMID 14640697)

Effects on cell and tissue processes:
- [diosmetin affects xenobiotic metabolic process] which results in decreased metabolism of the compound, in Microsomes, Liver (PMID 34843882)
- [hydroxygenkwanin affects xenobiotic metabolic process] which results in decreased metabolism of the compound, in Microsomes, Liver (PMID 34843882)
- [Methylcholanthrene results in increased xenobiotic metabolic process] which results in increased metabolism of the compound, in Hepatocytes, Cell Line, Tumor (PMID 18347083)

Compound: Phenacetin (MeSH D010615)
